Tmem156: innate immunity interactions
Curated in InnateDB. Organism: Mus musculus.

Tmem156 interacts with Ppp2ca (physical association). pull down, fibroblast, embryonic fibroblast cell line, PMID 17163575